# free fatty acid receptor 1
KEGG ortholog K04325
Symbol: FFAR1, GPR40

[Pathways]
Insulin secretion (map04911)

[Functional classification]
KEGG Orthology (KO) > Brite Hierarchies > Protein families: signaling and cellular processes > G protein-coupled receptors
G protein-coupled receptors > Rhodopsin family > Lipid > Free fatty acid

[Genes in model organisms]
Homo sapiens (human): FFAR1
Mus musculus (house mouse): Ffar1
Rattus norvegicus (rat): Ffar1

[Cross-references]
GO: 0045125

[References]
Sawzdargo M et al. A cluster of four novel human G protein-coupled receptor genes occurring in close proximity to CD22 gene on chromosome 19q13.1. Biochem Biophys Res Commun 239:543-7 (1997) PMID:9344866
Mizuta K et al. Novel identification of the free fatty acid receptor FFAR1 that promotes contraction in airway smooth muscle. Am J Physiol Lung Cell Mol Physiol 309:L970-82 (2015) doi:10.1152/ajplung.00041.2015
